# geranylgeranyl-diphosphate diphosphate-lyase (cyclizing, beta-pinacene-forming)
KEGG reaction R12269

Equation:
Geranylgeranyl diphosphate <=> beta-Pinacene + Diphosphate

Compounds:
  Diphosphate (C00013, H4P2O7)
  Geranylgeranyl diphosphate (C00353, C20H36O7P2)
  beta-Pinacene (C22052, C20H32)

Enzymes:
  beta-pinacene synthase (EC 4.2.3.200)

Cross-references:
  RHEA: 58175
